EC 3.1.6.12: N-acetylgalactosamine-4-sulfatase (BRENDA) (part 1 of 3)
Reaction: hydrolysis of the 4-sulfate groups of the N-acetyl-D-galactosamine 4-sulfate units of chondroitin sulfate and dermatan sulfate
Class: Hydrolases > Acting on ester bonds > Sulfuric-ester hydrolases
Synonyms: 4-sulfatase, 4-sulphatase, acetylgalactosamine 4-sulfatase, ARSB, arylsulfatase B, ASB, chondroitinase, chondroitinsulfatase, chondrosulfatase, G4S, gastric chondrosulfohydrolase, N-acetylgalactosamine 4-sulfatase, N-acetylgalactosamine 4-sulfate sulfohydrolase, N-acetylgalactosamine-4-sulfatase, N-acetylgalactosamine-4-sulphatase, sulfatase, acetylgalactosamine 4-
KEGG pathways: Glycosaminoglycan degradation

Daniel, W.L.; Ruoff, B.M.; Thompson, D.B. Purification and properties of arylsulfatase B from high- and low-activity mouse strains (1985), Biochem. Genet., 23, 771-786.
Organisms: Mus musculus
Protein: 3 strains: C57BL/6J, SWR/J and A/J
Natural substrates and products: N-acetyl-D-galactosamine 4-sulfate units + H2O -> N-acetyl-D-galactosamine units + sulfate (acts also on N-acetylglucosamine 4-sulfate)
Substrates and products: 4-methylumbelliferyl sulfate + H2O -> 4-methylumbelliferone + sulfate; chondroitin 4-sulfate + H2O -> chondroitin + sulfate; chondroitin 4-sulfate-heptasaccharide + H2O -> chondroitin 4-sulfate-heptasaccharide + sulfate; dermatan sulfate + H2O -> dermatan + sulfate; N-acetyl-D-galactosamine 4-sulfate + H2O -> N-acetyl-D-galactosamine + sulfate; p-nitrocatechol sulfate + H2O -> p-nitrocatechol + sulfate (enzymes catalyze in addition to reaction of EC 3.1.6.12 also arylsulfatase reaction , see also EC 3.1.6.1)
Inhibitors (-): Ag+ (not); Ba2+ (not; slight); Na2HPO4
KM: 1.3 mM for p-nitrocatechol sulfate; 4 mM for 4-Methylumbelliferyl sulfate (pH 5.5); 5.6 mM for 4-Methylumbelliferyl sulfate
Specific activity: 30.7 µmol/min/mg (strain A/J); 59.55 µmol/min/mg (strain SWR/J); 67.53 µmol/min/mg (strain C57BL/6J)
Localisation: lysosome
Source tissue: liver
Subunits: monomer (1 * 50000, SDS-PAGE, gel filtration)
Molecular weight: 50000 Da (1 * 50000, SDS-PAGE, gel filtration); 55000 Da (gel filtration)
Thermal stability: 60 °C (pH 5.9); 60 °C (20 min); 65 °C (19 min); 65 °C (t1/2 of A/J enzyme: 20 min); 65 °C (t1/2 of SWR/J enzyme: 46 min)

Daniel, W.L.; Caplan, M.S. Comparative biochemistry of murine arylsulfatase B (1980), Biochem. Genet., 18, 625-642.
Organisms: Mus musculus
Protein: 3 strains: C57BL/6J, SWR/J and A/J
Natural substrates and products: N-acetyl-D-galactosamine 4-sulfate units + H2O -> N-acetyl-D-galactosamine units + sulfate (acts also on N-acetylglucosamine 4-sulfate)
Substrates and products: p-nitrocatechol sulfate + H2O -> p-nitrocatechol + sulfate (enzymes catalyze in addition to reaction of EC 3.1.6.12 also arylsulfatase reaction , see also EC 3.1.6.1)
Inhibitors (-): Ag+ (slight); Ba2+
KM: 1.3 mM for p-nitrocatechol sulfate
Source tissue: kidney; liver
Subunits: monomer
Temperature optimum: 45 °C (assay at)
pH stability: 5.9 (maximal thermal stability at pH 5.9, rapid decline above pH 6 and below pH 5)
Thermal stability: 65 °C (t1/2 of C57BL/6J enzyme: 30 min); 65 °C (72 min); 65 °C (26 min)

Gibson, G.J.; Saccone, G.T.P.; Brooks, D.A.; Clements, P.R.; Hopwood, J.J. Human N-acetylgalactosamine-4-sulphate sulphatase. Purification, monoclonal antibody production and native and subunit Mr values (1987), Biochem. J., 248, 755-764.
Organisms: Homo sapiens
Natural substrates and products: N-acetyl-D-galactosamine 4-sulfate units + H2O -> N-acetyl-D-galactosamine units + sulfate (acts also on N-acetylglucosamine 4-sulfate)
Substrates and products: 4-methylumbelliferyl sulfate + H2O -> 4-methylumbelliferone + sulfate; N-acetygalactosamine 4-sulfate-(1-4)-beta-glucuronic acid-(1-3)-beta-N-acetylgalactosaminitol 4-sulfate + H2O -> N-acetygalactosamine-(1-4)-beta glucuronic acid-(1-3)-beta N-acetylgalactosaminitol 4-sulfate + sulfate (oligosaccharides)
KM: 0.06 mM for 4-Methylumbelliferyl sulfate (pH 3.5)
Specific activity: 0.282 µmol/min/mg; 93.3 µmol/min/mg (nitrocatechol sulfate)
Localisation: lysosome
Source tissue: liver
Subunits: monomer (1 * 57000, composed of 2 peptides 1 * 43000, 1 * 13000)
Molecular weight: 13000 Da (1 * 57000, composed of 2 peptides 1 * 43000, 1 * 13000); 43000 Da (1 * 57000, composed of 2 peptides 1 * 43000, 1 * 13000); 57000 Da (SDS-PAGE)
pH optimum: 3.8 (oligosaccharide substrate, formate buffer); 4.4 (oligosaccharide substrate, acetate buffer or dimethylglutarate buffer); 5.5 (4-methylumbelliferyl sulfate)
Application: medicine (deficiency in Maroteaux-Lamy syndrome, mucopolysaccharidosis type IV)

Bleszynski, W.S.; Roy, A.B. Some properties of the sulphatase B of ox brain (1973), Biochim. Biophys. Acta, 317, 164-171.
Organisms: Bos taurus
Natural substrates and products: N-acetyl-D-galactosamine 4-sulfate units + H2O -> N-acetyl-D-galactosamine units + sulfate (acts also on N-acetylglucosamine 4-sulfate)
Substrates and products: p-nitrocatechol sulfate + H2O -> p-nitrocatechol + sulfate
Molecular weight: 60000 Da (equilibrium sedimentation)

Agogbua, S.I.O.; Wynn, C.H. Purification and properties of arylsulphatase B of human liver (1976), Biochem. J., 153, 415-421.
Organisms: Homo sapiens
Natural substrates and products: N-acetyl-D-galactosamine 4-sulfate units + H2O -> N-acetyl-D-galactosamine units + sulfate (acts also on N-acetylglucosamine 4-sulfate)
Substrates and products: p-nitrocatechol sulfate + H2O -> p-nitrocatechol + sulfate (enzymes catalyze in addition to reaction of EC 3.1.6.12 also arylsulfatase reaction , see also EC 3.1.6.1)
Activators (+): dithiothreitol; EDTA (60% activation at 10 mM)
Inhibitors (-): Ca2+; Cu2+ (bivalent cations are inhibitory); iodoacetate; Mg2+; Mn2+ (slight)
KM: 0.8 mM for nitrocatechol sulfate
Source tissue: liver
Molecular weight: 47000-54000 Da (gel filtration); 57000-61000 Da (sedimentation equilibrium)
pH optimum: 6.1 (nitrocatechol sulfate)
Temperature optimum: 37 °C (assay at)
Stability: freezing, purified enzyme, rapid loss of activity, after 24 h irreversible
Oxidation stability: photooxidation, with 1 mM Rose Bengal, 80% inactivation, no inactivation in presence of 1 mM pyridoxal phosphate and 30 mM 4-nitrocatechol

McGovern, M.M.; Vine, D.T.; Haskins, M.E.; Desnick, R.J. Purification and properties of feline and human arylsulfatase B isozymes. Evidence for feline homodimeric and human monomeric structures (1982), J. Biol. Chem., 257, 12605-12610.
Organisms: Felis catus, Homo sapiens
Natural substrates and products: N-acetyl-D-galactosamine 4-sulfate units + H2O -> N-acetyl-D-galactosamine units + sulfate (acts also on N-acetylglucosamine 4-sulfate) [Homo sapiens, Felis catus]
Substrates and products: p-nitrocatechol sulfate + H2O -> p-nitrocatechol + sulfate (enzymes catalyze in addition to reaction of EC 3.1.6.12 also arylsulfatase reaction , see also EC 3.1.6.1) [Homo sapiens, Felis catus]; UDP-N-acetylgalactosamine-4-sulfate + H2O -> UDP-N-acetylgalactosamine + sulfate [Homo sapiens, Felis catus]
Metals and ions: Mg2+ (stimulates) [Homo sapiens]; Mn2+ (stimulates) [Homo sapiens, Felis catus]
Activators (+): EDTA [Homo sapiens]
Inhibitors (-): K2HPO4 [Felis catus, Homo sapiens]
KM: 1.2 mM for nitrocatechol sulfate [Homo sapiens, Felis catus]; 3.6 mM for nitrocatechol sulfate [Homo sapiens]
Source tissue: liver [Homo sapiens, Felis catus]
Subunits: dimer [Homo sapiens]; dimer (2 * 41000, SDS-PAGE after suberimidate treatment) [Felis catus]; monomer [Felis catus]; monomer (1 * 38000, SDS-PAGE) [Homo sapiens]
Molecular weight: 38000 Da (1 * 38000, SDS-PAGE) [Homo sapiens]; 41000 Da (2 * 41000, SDS-PAGE after suberimidate treatment) [Felis catus]; 48000 Da (gel filtration) [Homo sapiens]; 100000 Da (gel filtration) [Felis catus]
pH optimum: 5.7 [Homo sapiens, Felis catus]
Thermal stability: 60 °C (t1/2: 30 min) [Homo sapiens]; 60 °C (20 min) [Homo sapiens, Felis catus]; 60 °C (t1/2: 68 min) [Felis catus]

Glaser, J.H.; Conrad, H.E. Chondroitin SO4 catabolism in chick embryo chondrocytes (1979), J. Biol. Chem., 254, 2316-2325.
Organisms: Gallus gallus
Natural substrates and products: N-acetyl-D-galactosamine 4-sulfate units + H2O -> N-acetyl-D-galactosamine units + sulfate (acts also on N-acetylglucosamine 4-sulfate)
Substrates and products: chondroitin 4-sulfate + H2O -> chondroitin + sulfate
Source tissue: chondrocyte (cultured embryo vertebral chondrocytes)

Fluharty, A.L.; Stevens, R.L.; Fung, D.; Peak, S.; Kihara, H. Uridine diphospho-N-acetylgalactosamine-4-sulfate sulfohydrolase activity of human arylsulfatase B and its deficiency in the Maroteaux-Lamy syndrome (1975), Biochem. Biophys. Res. Commun., 64, 955-962.
Organisms: Homo sapiens
Natural substrates and products: N-acetyl-D-galactosamine 4-sulfate units + H2O -> N-acetyl-D-galactosamine units + sulfate (acts also on N-acetylglucosamine 4-sulfate)
Substrates and products: p-nitrocatechol sulfate + H2O -> p-nitrocatechol + sulfate (enzymes catalyze in addition to reaction of EC 3.1.6.12 also arylsulfatase reaction , see also EC 3.1.6.1); UDP-N-acetylgalactosamine-4-sulfate + H2O -> UDP-N-acetylgalactosamine + sulfate
KM: 0.013 mM for UDP-N-acetylgalactosamine 4-sulfate
Source tissue: placenta
pH optimum: 3.5 (UDP-N-acetylgalactosamine 4-sulfate)
pH range: 3-5 (pH 3.0: about 85% of activity maximum, pH 5.0: about 15% of activity maximum)
Thermal stability: 64 °C (loss of activity)
Application: medicine (deficiency in Maroteaux-Lamy syndrome, mucopolysaccharidosis type IV)

Farooqui, A.A.; Roy, A.B. The sulphatase of ox liver. XX. The preparation of sulphatases B1alpha and B1beta (1976), Biochim. Biophys. Acta, 452, 431-439.
Organisms: Bos taurus
Natural substrates and products: N-acetyl-D-galactosamine 4-sulfate units + H2O -> N-acetyl-D-galactosamine units + sulfate (acts also on N-acetylglucosamine 4-sulfate); N-acetyl-D-galactosamine 4-sulfate units + H2O -> N-acetyl-D-galactosamine units + sulfate (weak iduronate sulfatase activity)
Substrates and products: p-nitrocatechol sulfate + H2O -> p-nitrocatechol + sulfate; UDP-N-acetylgalactosamine-4-sulfate + H2O -> UDP-N-acetylgalactosamine + sulfate
kcat: 143 s-1 for nitrocatechol sulfate
Source tissue: liver
Molecular weight: 56000 Da (equilibrium sedimentation)

Farooqui, A.A. The desulphation of hexosamine sulphates by arylsulphatase B (1976), Experientia, 32, 1242-1244.
Organisms: Bos taurus
Natural substrates and products: N-acetyl-D-galactosamine 4-sulfate units + H2O -> N-acetyl-D-galactosamine units + sulfate (acts also on N-acetylglucosamine 4-sulfate); N-acetyl-D-galactosamine 4-sulfate units + H2O -> N-acetyl-D-galactosamine units + sulfate (no activity on galactosamine 6-sulfate)
Substrates and products: carbobenzoxyglucosamine 4,6-disulfate + H2O -> carbobenzoxyglucosamine 6-sulfate + sulfate; glucosamine 4,6-disulfate + H2O -> glucosamine 6-sulfate + sulfate; p-nitrocatechol sulfate + H2O -> p-nitrocatechol + sulfate; UDP-N-acetylgalactosamine-4-sulfate + H2O -> UDP-N-acetylgalactosamine + sulfate
Inhibitors (-): Carbobenzoxyglucosamine 4,6-disulfate (competitive to nitrocatechol); Glucosamine 4,6-disulfate (competitive to nitrocatechol); UDP-N-acetylgalactosamine 4-sulfate (competitive to nitrocatechol)
Localisation: lysosome

Gorham, S.D.; Cantz, M. Arylsulphatase B, an exo-sulphatase for chondroitin 4-sulphate tetrasaccharide (1978), Hoppe-Seyler's Z. Physiol. Chem., 359, 1811-1814.
Organisms: Homo sapiens
Natural substrates and products: N-acetyl-D-galactosamine 4-sulfate units + H2O -> N-acetyl-D-galactosamine units + sulfate (acts also on N-acetylglucosamine 4-sulfate)
Substrates and products: (2-acetamido-2-deoxy-O-(beta-D-glucuronic acid)-4-O-sulpho-D-galactose)2 + H2O -> (2-acetamido-2-deoxy-O-(beta-D-glucuronic acid)-D-galactose)2 + sulfate (exo-sulfatase, stepwise degradation of glycosaminoglycans); chondroitin 4-sulfate + H2O -> chondroitin + sulfate; chondroitin 4-sulfate-tetrasaccharide + H2O -> chondroitin 4-sulfate-tetrasaccharide + sulfate (only the 4-sulfated endgroup is attacked by the enzyme, sulfate is released only in presence of beta-glucuronidase, acts as exosulphatase); p-nitrocatechol sulfate + H2O -> p-nitrocatechol + sulfate (enzymes catalyze in addition to reaction of EC 3.1.6.12 also arylsulfatase reaction , see also EC 3.1.6.1)
Source tissue: kidney

Tsuji, M.; Nakanishi, Y.; Habuchi, H.; Ishihara, K.; Suzuki, S. The common identity of UDP-N-acetylgalactosamine 4-sulfatase, nitrocatechol sulfatase (arylsulfatase), and chondroitin 4-sulfatase (1980), Biochim. Biophys. Acta, 612, 373-383.
Organisms: Gallus gallus
Natural substrates and products: N-acetyl-D-galactosamine 4-sulfate units + H2O -> N-acetyl-D-galactosamine units + sulfate (acts also on N-acetylglucosamine 4-sulfate)
Substrates and products: chondroitin 4-sulfate + H2O -> chondroitin + sulfate; dermatan sulfate + H2O -> dermatan + sulfate; N-acetyl-D-galactosamine 4-sulfate + H2O -> N-acetyl-D-galactosamine + sulfate; N-acetylgalactosamine 4,6-bisulfate-(beta-glucuronosyl-(1-3)-N-acetylgalactosamine 4-sulfate)3 + H2O -> N-acetylgalactosamine 6-sulfate-(beta-glucuronosyl-(1-3)-N-acetylgalactosamine)3 + sulfate (hydrolysis only at the nonreducing residues); p-nitrocatechol sulfate + H2O -> p-nitrocatechol + sulfate (enzymes catalyze in addition to reaction of EC 3.1.6.12 also arylsulfatase reaction , see also EC 3.1.6.1); p-nitrophenyl sulfate + H2O -> p-nitrophenol + sulfate; UDP-N-acetylgalactosamine 4,6-bisulfate + H2O -> UDP-N-acetylgalactosamine 6-sulfate + sulfate; UDP-N-acetylgalactosamine-4-sulfate + H2O -> UDP-N-acetylgalactosamine + sulfate
Inhibitors (-): Na2HPO4; SO42-
KM: 0.43 mM for UDP-N-acetylgalactosamine 4-sulfate
Source tissue: oviduct
Molecular weight: 47000 Da (gel filtration)
pH optimum: 4.8 (chondroitin 4-sulfate); 5 (UDP-N-acetylgalactosamine 4-sulfate); 5.6 (nitrocatechol sulfate)
Temperature optimum: 37 °C (assay at)
Thermal stability: 60 °C (20 min); 60 °C (75% loss of activity)
Stability: thawing and freezing, stable at -20°C, 6 months with occasional thawing and refreezing
Storage: -20°C, 6 months, with occasional thawing and refreezing, no loss of activity

Atsumi, K.; Kawai, Y.; Seno, N.; Anno, K. Chondrosulphatase of squid liver (1972), Biochem. J., 128, 983-985.
Organisms: Loligo sp.
Natural substrates and products: N-acetyl-D-galactosamine 4-sulfate units + H2O -> N-acetyl-D-galactosamine units + sulfate (acts also on N-acetylglucosamine 4-sulfate)
Substrates and products: chondroitin 4-sulfate + H2O -> chondroitin + sulfate
Metals and ions: CaCl2; NaCl; Zn(CH3COO)2 (50% activation at 10 mM)
Activators (+): Cysteine hydrochloride; EDTA
Inhibitors (-): Borate; Cu2+; heparin; Na2HPO4; NaF
Source tissue: liver
pH optimum: 5
Storage: -20°C, 1 month, no loss of activity
Names used: chondrosulfatase (similar enzyme)

Nicholls, R.G.; Roy, A.B. Arylsulfatases (1971), The Enzymes, 3rd Ed. (Boyer, P. D. , ed. ), 5, 21-41.
Organisms: Bos taurus, Homo sapiens, Macropus sp.
Natural substrates and products: N-acetyl-D-galactosamine 4-sulfate units + H2O -> N-acetyl-D-galactosamine units + sulfate (acts also on N-acetylglucosamine 4-sulfate) [Homo sapiens, Bos taurus, Macropus sp.]
Substrates and products: p-nitrocatechol sulfate + H2O -> p-nitrocatechol + sulfate [Bos taurus]; p-nitrocatechol sulfate + H2O -> p-nitrocatechol + sulfate (enzymes catalyze in addition to reaction of EC 3.1.6.12 also arylsulfatase reaction , see also EC 3.1.6.1) [Homo sapiens]; p-nitrophenyl sulfate + H2O -> p-nitrophenol + sulfate [Bos taurus]
Metals and ions: Cl- (activation) [Bos taurus]
Activators (+): acetate [Bos taurus]
Inhibitors (-): SO42- [Bos taurus, Macropus sp.]
KM: 1.86 mM for nitrocatechol 4-sulfate [Bos taurus]; 10.8 mM for p-Nitrophenyl sulfate [Bos taurus]
Source tissue: brain [Homo sapiens]; liver [Homo sapiens, Bos taurus]
Molecular weight: 45000 Da (gel filtration) [Bos taurus]

Lloyd, P.F.; Fielder, R.J. Desulphation of chondroitin sulphate by an enzyme from Patella vulgata (1968), Biochem. J., 109, 14-15.
Organisms: Patella vulgata
Natural substrates and products: N-acetyl-D-galactosamine 4-sulfate units + H2O -> N-acetyl-D-galactosamine units + sulfate (acts also on N-acetylglucosamine 4-sulfate)
Substrates and products: chondroitin 4-sulfate + H2O -> chondroitin + sulfate
Metals and ions: CN-
Inhibitors (-): Borate; K2HPO4
Source tissue: viscus

Yogalingam, G.; Litjens, T.; Bielicki, J.; Crawley, A.C.; Muller, V.; Anson, D.S.; Hopwood, J.J. Feline mucopolysaccharidosis type VI. Characterization of recombinant N-acetylgalactosamine 4-sulfatase and identification of a mutation causing the disease (1996), J. Biol. Chem., 271, 27259-27265.
Organisms: Felis catus
Protein: siamese cat, feline model of human Maroteaux-Lamy Syndrom
Natural substrates and products: N-acetyl-D-galactosamine 4-sulfate units + H2O -> N-acetyl-D-galactosamine units + sulfate (acts also on N-acetylglucosamine 4-sulfate)
Substrates and products: 4-methylumbelliferyl sulfate + H2O -> 4-methylumbelliferone + sulfate; N-acetygalactosamine 4-sulfate-(1-4)-beta-glucuronic acid-(1-3)-beta-N-acetylgalactosaminitol 4-sulfate + H2O -> N-acetygalactosamine-(1-4)-beta glucuronic acid-(1-3)-beta N-acetylgalactosaminitol 4-sulfate + sulfate
Source tissue: heart
Variants: L476P (mutation in MPS IV cats)
Application: medicine (enzyme replacement in MPS IV feline fibroblast)

Matalon, R.; Arbogast, B.; Dorfmann, A. Deficiency of chondroitin sulfate N-acetylgalactosamine 4-sulfate sulfatase in Maroteaux-Lamy syndrome (1974), Biochem. Biophys. Res. Commun., 61, 1450-1457.
Organisms: Homo sapiens
Natural substrates and products: N-acetyl-D-galactosamine 4-sulfate units + H2O -> N-acetyl-D-galactosamine units + sulfate (acts also on N-acetylglucosamine 4-sulfate)
Substrates and products: chondroitin 4-sulfate + H2O -> chondroitin + sulfate; chondroitin 4-sulfate-heptasaccharide + H2O -> chondroitin 4-sulfate-heptasaccharide + sulfate (reduced activity in patients with Maroteaux-Lamy Syndrome)
Source tissue: skin (cultured fibroblasts)
Application: medicine (deficiency in Maroteaux-Lamy syndrome, mucopolysaccharidosis type IV)

Liau, Y.H.; Galicki, N.I.; Horowitz, M.I. Heterogeneity of rat rib chondroitin sulfate and susceptibility to rat gastric chondrosulfatase (1979), Glycoconjugate research, Metabolic disorders and degradation, (Gregery, J. P. ; Jeanlaz, R. W. , ed. ), 2, 907-908.
Organisms: Rattus norvegicus
Natural substrates and products: N-acetyl-D-galactosamine 4-sulfate units + H2O; comment, then products: acts also on N-acetylglucosamine 4-sulfate N-acetyl-D-galactosamine units + sulfate
Substrates and products: chondroitin 4-sulfate + H2O -> chondroitin + sulfate; N-acetyl-D-galactosamine 4-sulfate units + H2O acts also on N-acetylglucosamine 4-sulfate; products: N-acetyl-D-galactosamine units + sulfate
Source tissue: gastrointestinal tract
Names used: gastric chondrosulfohydrolase similar enzyme

Liau, Y.H.; Galicki, N.I.; Horowitz, M.I. Heterogeneity of rat rib chondroitin sulfate and susceptibility to rat gastric chondrosulfatase (1978), Biochim. Biophys. Acta, 539, 315-323.
Organisms: Rattus norvegicus
Natural substrates and products: N-acetyl-D-galactosamine 4-sulfate units + H2O -> N-acetyl-D-galactosamine units + sulfate (acts also on N-acetylglucosamine 4-sulfate)
Substrates and products: chondroitin 4-sulfate + H2O -> chondroitin + sulfate
Source tissue: gastrointestinal tract
Names used: gastric chondrosulfohydrolase (similar enzyme)

O'Brien, J.F.; Cantz, M.; Spranger, J. Maroteaux-Lamy disease (mucopolysaccharidosis VI), subtype A: deficiency of a N-acetylgalactosamine-4-sulfatase (1974), Biochem. Biophys. Res. Commun., 60, 1170-1177.
Organisms: Homo sapiens
Natural substrates and products: N-acetyl-D-galactosamine 4-sulfate units + H2O -> N-acetyl-D-galactosamine units + sulfate (acts also on N-acetylglucosamine 4-sulfate)
Substrates and products: dermatan sulfate + H2O -> dermatan + sulfate (reduced activity in patients with Maroteaux-Lamy Syndrome)
Source tissue: skin (cultured fibroblasts)
Application: medicine (deficiency in Maroteaux-Lamy syndrome, mucopolysaccharidosis type IV)

Wojczyk, B.S.; Hoja, D.A.; Litynska, A.M. Purification of lysosomal arylsulfatase B from rat liver and its reactivity with lectins in affinity immunoelectrophoresis (1992), Int. J. Biochem., 24, 1561-1571.
Organisms: Rattus norvegicus
Natural substrates and products: N-acetyl-D-galactosamine 4-sulfate units + H2O -> N-acetyl-D-galactosamine units + sulfate (acts also on N-acetylglucosamine 4-sulfate)
Substrates and products: p-nitrocatechol sulfate + H2O -> p-nitrocatechol + sulfate
Localisation: lysosome
Source tissue: liver
Post-translational modification: glycoprotein (fucosylated complex, reaction with lectins)
Subunits: dimer (2 * 43000, SDS-PAGE after treatment with reducing agent)
Molecular weight: 43000 Da (gel filtration, SDS-PAGE); 84000 Da (gel filtration, non-denaturing PAGE)

Jin, T.; Kobayashi, T.; Honke, K.; Gasa, S.; Makita, A. Use of immunoadsorbent column chromatography for improved purification of arylsulfatase B from human placenta (1992), Biochem. Int., 26, 1025-1033.
Organisms: Homo sapiens
Natural substrates and products: N-acetyl-D-galactosamine 4-sulfate units + H2O -> N-acetyl-D-galactosamine units + sulfate (acts also on N-acetylglucosamine 4-sulfate)
Substrates and products: p-nitrocatechol sulfate + H2O -> p-nitrocatechol + sulfate (enzymes catalyze in addition to reaction of EC 3.1.6.12 also arylsulfatase reaction , see also EC 3.1.6.1)
Source tissue: placenta
Molecular weight: 43000 Da (gel filtration, SDS-PAGE); 43000 Da (under reducing conditions); 58000 Da (SDS-PAGE)

Brooks, D.A.; Gibson, G.J.; Hopwood, J.J. Immunochemical characterization of feline and human N-acetylgalactosamine 4-sulfatase (1994), Biochem. Med. Metab. Biol., 53, 58-66.
Organisms: Felis catus, Homo sapiens
Protein: siamese cat, feline model of human Maroteaux-Lamy Syndrom [Felis catus]
Natural substrates and products: N-acetyl-D-galactosamine 4-sulfate units + H2O -> N-acetyl-D-galactosamine units + sulfate (acts also on N-acetylglucosamine 4-sulfate) [Homo sapiens, Felis catus]
Substrates and products: 4-methylumbelliferyl sulfate + H2O -> 4-methylumbelliferone + sulfate [Homo sapiens, Felis catus]
Source tissue: brain [Homo sapiens, Felis catus]; fibroblast (in culture) [Felis catus]; kidney [Homo sapiens, Felis catus]; leukocyte [Felis catus]; liver [Homo sapiens, Felis catus]; spleen [Felis catus]
Subunits: monomer [Felis catus]; monomer (1 * 57000, composed of 2 peptides 1 * 43000, 1 * 13000) [Homo sapiens]
Molecular weight: 13000 Da (1 * 57000, composed of 2 peptides 1 * 43000, 1 * 13000) [Homo sapiens]; 43000 Da (gel filtration, SDS-PAGE) [Homo sapiens, Felis catus]; 43000 Da (under reducing conditions) [Homo sapiens, Felis catus]; 57000 Da (1 * 57000, composed of 2 peptides 1 * 43000, 1 * 13000) [Homo sapiens]; 57000-61000 Da (diffuse band, unreduced PAGE) [Homo sapiens, Felis catus]
Cloning: expression in CHO cells [Felis catus]
Application: medicine (enzyme replacement in MPS IV feline fibroblast) [Homo sapiens, Felis catus]

Litjens, T.; Brooks, D.A.; Peters, C.; Gibson, G.J.; Hopwood, J.J. Identification, expression, and biochemical characterization of N-acetylgalactosamine-4-sulfatase mutations and relationship with clinical phenotype in MPS-VI patients (1996), Am. J. Hum. Genet., 58, 1127-1134.
Organisms: Homo sapiens
Natural substrates and products: N-acetyl-D-galactosamine 4-sulfate units + H2O -> N-acetyl-D-galactosamine units + sulfate (acts also on N-acetylglucosamine 4-sulfate)
Substrates and products: 4-methylumbelliferyl sulfate + H2O -> 4-methylumbelliferone + sulfate
Source tissue: skin (cultured fibroblasts)
Variants: H393P (mutation in MPS IV patient); L498P (mutation in MPS IV patient); R95Q (mutation in MPS IV patient); T92M (mutation in MPS IV patient); Y210C (mutation in MPS IV patient)
Cloning: expression in CHO cells

Bond, C.S.; Clements, P.R.; Ashby, S.J.; Collyer, C.A.; Harrop, S.J.; Hopwood, J.J.; Guss, J.M. Structure of a human lysosomal sulfatase (1997), Structure, 5, 277-289.
Organisms: Homo sapiens
Inhibitors (-): vanadate
Crystal structure: Ca2+ is bound to the active-site cysteine residue
Cloning: expression in CHO cells

Habuchi, H.; Tsuji, M.; Nakanishi, Y.; Suzuki, S. Separation and properties of five glycosaminoglycan sulfatases from rat skin (1979), J. Biol. Chem., 254, 7570-7578.
Organisms: Rattus norvegicus
Natural substrates and products: N-acetyl-D-galactosamine 4-sulfate units + H2O -> N-acetyl-D-galactosamine units + sulfate (acts also on N-acetylglucosamine 4-sulfate)
Substrates and products: chondroitin 4-sulfate + H2O -> chondroitin + sulfate; chondroitin 4-sulfate-heptasaccharide + H2O -> chondroitin 4-sulfate-heptasaccharide + sulfate; dermatan sulfate + H2O -> dermatan + sulfate; N-acetyl-D-galactosamine 4-sulfate + H2O -> N-acetyl-D-galactosamine + sulfate; N-acetylgalactosamine 4-sulfate-(beta-glucuronosyl-(1-3)-N-acetylgalactosamine 4-sulfate)2 + H2O -> N-acetylgalactosamine-(beta-glucuronosyl-(1-3)-N-acetylgalactosamine 4-sulfate)2 + sulfate (only the 4-sulfated endgroup is attacked by the enzyme); N-acetylgalactosamine 4-sulfate-(beta-glucuronosyl-(1-3)-N-acetylgalactosamine 4-sulfate)3 + H2O -> N-acetylgalactosamine-(beta-glucuronosyl-(1-3)-N-acetylgalactosamine)3 + sulfate (only the 4-sulfated endgroup is attacked by the enzyme); N-acetylgalactosamine 4-sulfate-(beta-glucuronosyl-(1-3)-N-acetylgalactosamine 4-sulfate)4 + H2O -> N-acetylgalactosamine-(beta-glucuronosyl-(1-3)-N-acetylgalactosamine 4-sulfate)4 + sulfate (only the 4-sulfated endgroup is attacked by the enzyme); N-acetylgalactosamine 4-sulfate-beta-glucuronosyl-(1-3)-N-acetylgalactosamine 4-sulfate + H2O -> N-acetylgalactosamine-beta-glucuronosyl-(1-3)-N-acetylgalactosamine 4-sulfate + sulfate; N-acetylglucosamine 4-sulfate + H2O -> N-acetylglucosamine + sulfate; p-nitrocatechol sulfate + H2O -> p-nitrocatechol + sulfate
Inhibitors (-): KCl (at 10 mM); Mg2+; Mn2+; NaCl (at 10 mM); SO42-
KM: 0.027 mM for N-acetylgalactosamine 4-sulfate-beta-glucuronosyl-(1-3)-N-acetylgalactosamine 4-sulfate; 0.03 mM for N-acetylgalactosamine 4-sulfate-(beta-glucuronosyl-(1-3)-N-acetylgalactosamine 4-sulfate)2; 0.049 mM for N-acetylgalactosamine 4-sulfate-(beta-glucuronosyl-(1-3)-N-acetylgalactosamine 4-sulfate)3; 0.064 mM for N-acetylgalactosamine 4-sulfate-(beta-glucuronosyl-(1-3)-N-acetylgalactosamine 4-sulfate)4
Localisation: lysosome
Source tissue: skin
pH optimum: 4-4.8 (substrate-dependent)

Yaghootfam, A.; Schestag, F.; Dierks, T.; Gieselmann, V. Recognition of arylsulfatase A and B by the UDP-N-acetylglucosamine:lysosomal enzyme N-acetylglucosamine-phosphotransferase (2003), J. Biol. Chem., 278, 32653-32661.
Organisms: Homo sapiens
Localisation: lysosome
Post-translational modification: glycoprotein (the wild-type enzyme has three N-glycosylation sites. Only oligosaccharides at the first, Asn158, and the third, Asn350, glycosylation site are phosphorylated, whereas the second, Asn184 is not); phosphoprotein (compared to degree of mannose-phosphorylation of the wild-type enzyme the mutant enzyme K457R has 33%, mutant enzyme K457S has 50%, mutant enzyme K457G has 31% mutant enzyme K433A has 95%, mutant enzyme K367A has 106% and mutant enzyme K393A has 123% of mannose-phosphorylation)
Variants: K470A (mutation leads to an decrease of enzyme activity in the medium to 13% of total activity compared to 25% of the wild-type enzyme, no effect on phosphorylation); K470A/K497A/K507A (mutation leads to an decrease of enzyme activity in the medium to 17% of total activity compared to 25% of the wild-type enzyme, no effect on phosphorylation); K470A/K507A (mutation leads to an decrease of enzyme activity in the medium to 16% of total activity compared to 25% of the wild-type enzyme, no effect on phosphorylation); K497A (mutation leads to an decrease of enzyme activity in the medium to 19% of total activity compared to 25% of the wild-type enzyme, no effect on phosphorylation); K497A/K507A (mutation leads to an decrease of enzyme activity in the medium to 18% of total activity compared to 25% of the wild-type enzyme, no effect on phosphorylation); K507A (mutation leads to an decrease of enzyme activity in the medium to 23% of total activity compared to 25% of the wild-type enzyme, no effect on phosphorylation)
Cloning: wild-type and mutant enzymes transiently transfected into BHK cells
Names used: ASB

Bradford, T.M.; Litjens, T.; Parkinson, E.J.; Hopwood, J.J.; Brooks, D.A. Mucopolysaccharidosis type VI (Maroteaux-Lamy syndrome): a Y210C mutation causes either altered protein handling or altered protein function of N-acetylgalactosamine 4-sulfatase at multiple points in the vacuolar network (2002), Biochemistry, 41, 4962-4971.
Organisms: Homo sapiens
Protein: mutant enzyme Y210C detected in 10% of the patients with mucopolysaccharidosis type VI
Natural substrates and products: the enzyme is required for the degradation of the glycosaminoglycan substrates dermatan and chondroitin sulfate. A 4-sulfatase deficiency results in the accumulation of undegraded substrate and causes the severe lysosomal storage disorder mucopolysaccharidosis type VI or Maroteaux-Lamy syndrome. A wide variation in clinical severity is observed between MPS VI patients and reflects the number of different 4-sulfatase mutations that can cause the disorder.Y210C is detected in about 10% of the MPS VI patients
Localisation: lysosome
Source tissue: skin fibroblast
Post-translational modification: proteolytic modification (33% of the intracellular Y210C mutant enzyme remains as a precursor form, for at least 8 h post labeling and is not processed to the mature lysosomal form. A significant amount of the mutant enzyme escapes the endoplasmic reticulum and is either secreted from the expression cells or undergoes delayed intracellular traffic. 67% of the intracellular Y210C mutant enzyme is processed to the mature form by a proteolytic processing step known to occur in lysosomes)
Variants: Y210C (the enzyme is synthesized at a comparable molecular size and amount to wild-type enzyme. 33% of the intracellular Y210C mutant enzyme remains as a precursor form, for at least 8 h post labeling and is not processed to the mature lysosomal form. A significant amount of the mutant enzyme escapes the endoplasmic reticulum and is either secreted from the expression cells or underwent delayed intracellular traffic. The mutant enzyme is inactivated and degraded at an enhanced rate in the lysosomal compartment)
pH optimum: 5.3 (wild-type and mutant enzyme)
pH range: 3.9-6.1 (pH 3.9: about 40% of maximal activity, wild-type enzyme, pH 6.1: about 45% of maximal activity, wild-type enzyme. pH 3.9: about 40% of maximal activity, mutant enzyme Y210C, pH 6.1: about 45% of maximal activity, mutant enzyme Y210C)
Cloning: mutant protein Y210C is expressed in CHO-K1 cells

Litjens, T.; Hopwood, J.J. Mucopolysaccharidosis type VI: Structural and clinical implications of mutations in N-acetylgalactosamine-4-sulfate (2001), Hum. Mutat., 18, 282-295.
Organisms: Homo sapiens
Protein: ARSB (P15848)
Natural substrates and products: mucopolysaccharidosis type VI is an autosomal recessive lysosomal storage disorder caused by the deficiency of N-acetylgalactosamine-4-sulfatase. Mutations in the N-acetylgalactosamine-4-sulfatase gene are responsible for 4S deficiency, which leads to the intralysosomal storage of partially degraded glycosaminoglycan, dermatan sulfate, and chondroitin 4-sulfate
Variants: C117R (mutation in the arylsulfatase B gene responsible for mucopolysaccharidosis, severe phenotype); C192R (mutation in the arylsulfatase B gene responsible for mucopolysaccharidosis, homozygous, mild phenotype); C405Y (mutation in the arylsulfatase B gene responsible for mucopolysaccharidosis, second mutation L236P, mild phenotype); C521Y (mutation in the arylsulfatase B gene responsible for mucopolysaccharidosis, homozygous, severe phenotype. Second mutation R152W, intermediate phenotype); E421X (mutation in the arylsulfatase B gene responsible for mucopolysaccharidosis, homozygous, intermediate phenotype); G137V (mutation in the arylsulfatase B gene responsible for mucopolysaccharidosis, homozygous, intermediate phenotype); G144R (mutation in the arylsulfatase B gene responsible for mucopolysaccharidosis, homozygous, severe phenotype); G302R (mutation in the arylsulfatase B gene responsible for mucopolysaccharidosis, homozygous, severe phenotype); H393P (mutation in the arylsulfatase B gene responsible for mucopolysaccharidosis, second mutation R95Q, severe phenotype. Second mutation Y210C, intermediate phenotype); L236P (mutation in the arylsulfatase B gene responsible for mucopolysaccharidosis, second mutation C405Y, mild phenotype); L321P (mutation in the arylsulfatase B gene responsible for mucopolysaccharidosis, homozygous, intermediate phenotype); L360P (mutation in the arylsulfatase B gene responsible for mucopolysaccharidosis, second mutation R152W and S384N, mild phenotype); L498P (mutation in the arylsulfatase B gene responsible for mucopolysaccharidosis, second mutation T92M, mild phenotype); L72Q (mutation in the arylsulfatase B gene responsible for mucopolysaccharidosis, heterozygote of L72Q and 219delC/221-230delCGCTGGCGGC on same allele and 743delC on other allele, severe phenotype); L98P (mutation in the arylsulfatase B gene responsible for mucopolysaccharidosis, second mutation 245delT, intermediate phenotype); M142I (mutation in the arylsulfatase B gene responsible for mucopolysaccharidosis, intermediate phenotype); the vast majority of mucopolysaccharidosis type VI mutant alleles are either unique to a patient or are present in a small number of patients; P116H (mutation in the arylsulfatase B gene responsible for mucopolysaccharidosis, homozygous, severe phenotype); P531R (mutation in the arylsulfatase B gene responsible for mucopolysaccharidosis, homozygous, mild phenotype); Q456X (mutation in the arylsulfatase B gene responsible for mucopolysaccharidosis, homozygous, intermediate phenotype); Q503X (mutation in the arylsulfatase B gene responsible for mucopolysaccharidosis, homozygous, intermediate phenotype); R152W (mutation in the arylsulfatase B gene responsible for mucopolysaccharidosis, second mutation 237-243delGGTGCTC or C521Y, intermediate phenotype. Second mutation L360P or S384N, mild phenotype); R160Q (mutation in the arylsulfatase B gene responsible for mucopolysaccharidosis, intermediate phenotype); R160X (mutation in the arylsulfatase B gene responsible for mucopolysaccharidosis, homozygous, intermediate phenotype); R315Q (mutation in the arylsulfatase B gene responsible for mucopolysaccharidosis, homozygous, intermediate phenotype); R315X (mutation in the arylsulfatase B gene responsible for mucopolysaccharidosis, heterozygote of the R315X and Y513W alleles, severe phenotype); R513X (mutation in the arylsulfatase B gene responsible for mucopolysaccharidosis, heterozygote of the R315X and Y513W alleles, severe phenotype); R95Q (mutation in the arylsulfatase B gene responsible for mucopolysaccharidosis, second mutation H393P, severe phenotype); R95Q (mutation in the arylsulfatase B gene responsible for mucopolysaccharidosis, second mutazion Y210C alleles, mild phenotype); S320R (mutation in the arylsulfatase B gene responsible for mucopolysaccharidosis, homozygous, intermediate phenotype); S384N (mutation in the arylsulfatase B gene responsible for mucopolysaccharidosis, homozygous, severe phenotype)
Variants: S65F (mutation in the arylsulfatase B gene responsible for mucopolysaccharidosis, homozygous, intermediate phenotype); T92M (mutation in the arylsulfatase B gene responsible for mucopolysaccharidosis, second mutation L489P, mild phenotype); W146L (mutation in the arylsulfatase B gene responsible for mucopolysaccharidosis, svere phenotype); W146R (mutation in the arylsulfatase B gene responsible for mucopolysaccharidosis, homozygous, severe phenotype); W146S (mutation in the arylsulfatase B gene responsible for mucopolysaccharidosis, mild phenotype); W146X (second mutation Y210C, mutation in the arylsulfatase B gene responsible for mucopolysaccharidosis, intermediate phenotype); Y210C (mutation in the arylsulfatase B gene responsible for mucopolysaccharidosis, second mutation H393P, intermediate phenotype. Second mutation R95Q, mild phenotype)